Caption: Biogenesis and secretion of EVs. EVs can be broadly classified into three major subtypes: exosomes, ectosomes (also known as microvesicles), and apoptotic bodies. Exosomes originate from the endosomal pathway, in which early endosomes mature into late endosomes. Late endosomes develop intraluminal vesicles (ILVs), becoming multivesicular bodies (MVBs), which then follow either a degradative pathway or a secretory pathway. In the latter, MVBs fuse with the plasma membrane and release their ILVs as exosomes. Ectosomes are generated by budding from the cell membrane. Apoptotic bodies are released during apoptosis, when cells undergo programmed cell death and fragmentation. Figure created with Biorender.com
Paper: Extracellular Vesicles
for Clinical Diagnostics: From
Bulk Measurements to Single-Vesicle Analysis. Hai Linh Tran, et al. ACS Nano. 2025 Jul 28;19(31). PMC12356129, F2
Pathway figure: Biogenesis and secretion of EVs
